# reductase EvaE
KEGG ortholog K16439
Symbol: evaE

Reactions catalysed:
  dTDP-L-4-oxovancosamine + NADPH + H+ <=> dTDP-L-epivancosamine + NADP+ (R06629)

Pathways:
  Biosynthesis of vancomycin group antibiotics (map01055)
  Metabolic pathways (map01100)
  Biosynthesis of secondary metabolites (map01110)
  Biosynthesis of nucleotide sugars (map01250)

References:
  Hubbard BK and Walsh CT. Vancomycin assembly: nature's way. Angew Chem Int Ed Engl 42:730-65 (2003) doi:10.1002/anie.200390202
